Glycine_biomass (cpd29797) in ModelSEED biochemistry

Formed in:
- Glycyl-tRNA(Gly) <=> tRNA(Gly) + Glycine_biomass (rxn31116)
- Glycine <=> Glycine_biomass (rxn34277)